RNFT1 (ring finger protein, transmembrane 1)
Signalling relations curated in SPIKE. Organism: Homo sapiens.

- Interacts with: UBE2D2 (Y2H) [PMID 19690564]